MNXR179209: Ceramide-1 synthase (24C)

Reaction: N-tetracosanoylsphinganine (MNXM64020) + CoA (MNXM727276) = tetracosanoyl-CoA  (n-C24:0CoA) (MNXM683485) + sphinganine (MNXM733692)
Not balanced or not checked.
Compounds:
- N-tetracosanoylsphinganine (MNXM64020; chebi:52961), C42H85NO3, charge 0, SMILES CCCCCCCCCCCCCCCCCCCCCCCC(=O)N[C@@H](CO)[C@H](O)CCCCCCCCCCCCCCC
- CoA (MNXM727276; chebi:57287), C21H32N7O16P3S, charge -4, SMILES CC(C)(COP(=O)([O-])OP(=O)([O-])OC[C@H]1O[C@@H](N2C=NC3=C2N=CN=C3N)[C@H](O)[C@@H]1OP(=O)([O-])[O-])[C@@H](O)C(=O)NCCC(=O)NCCS
- tetracosanoyl-CoA  (n-C24:0CoA) (MNXM683485; seedM:cpd29705)
- sphinganine (MNXM733692; chebi:57817), C18H40NO2, charge 1, SMILES CCCCCCCCCCCCCCC[C@@H](O)[C@@H]([NH3+])CO

The same reaction in each source database:
- ModelSEED rxn30358 (Ceramide-1 synthase (24C); CERS124): Sphinganine + tetracosanoyl-CoA  (n-C24:0CoA) = CoA + H+ + Ceramide-1 Sphinganine:n-C24:0)
